Type: protein
Organism: Homo sapiens

Targets:
- [this protein] up-regulates the activity of [this protein] by phosphorylation at Thr157, Tyr159. PMID 21986944
- [this protein] down-regulates CDH1 by phosphorylation. PMID 21986944

Regulator: MAK
Identifier: P20794
Protein name: Serine/threonine-protein kinase MAK